Cobalamin - Rhodobacterales
Rhodobacterales, RegPrecise 3

Biological process: Cobalamin biosynthesis
Effector: Adenosylcobalamin
Regulator family: RF00174
Regulator type: RNA regulatory element
Genomes: Silicibacter TM1040 (19 genes); Sulfitobacter sp. EE-36 (13 genes); Roseovarius nubinhibens ISM (14 genes); Oceanicaulis alexandrii HTCC2633 (4 genes); Hyphomonas neptunium ATCC 15444 (10 genes); Silicibacter pomeroyi DSS-3 (11 genes); Oceanicola batsensis HTCC2597 (4 genes); Rhodobacter sphaeroides 2.4.1 (20 genes); Jannaschia sp. CCS1 (12 genes); Loktanella vestfoldensis SKA53 (2 genes); Oceanicola granulosus HTCC2516 (2 genes); Roseobacter sp. MED193 (14 genes); Roseovarius sp. 217 (4 genes); Rhodobacterales bacterium HTCC2654 (2 genes); Paracoccus denitrificans PD1222 (39 genes)

Regulated gene orthologs, most conserved first:
- cobW (CobW GTPase involved in cobalt insertion for B12 biosynthesis): 11 of 15 genomes (TM1040_2209, EE36_05363, ISM_12605, SPO2862, OB2597_10309, RSP_2828, Jann_2933, SKA53_10074, OG2516_10831, MED193_19609, Pden_2531)
- cobN (CobN component of cobalt chelatase involved in B12 biosynthesis): 9 of 15 genomes (TM1040_2210, EE36_05368, ISM_12610, SPO2863, OB2597_10319, RSP_2827, Jann_2931, MED193_19604, Pden_2532)
- btuF (ABC transporter (iron.B12.siderophore.hemin) , periplasmic substrate-binding component): 9 of 15 genomes (TM1040_2934, EE36_12323, ISM_07745, OA2633_11730, HNE_1515, RSP_3392, Jann_2249, MED193_18509, Pden_4829)
- btuC (ABC transporter (iron.B12.siderophore.hemin) , permease component): 9 of 15 genomes (TM1040_2935, EE36_12318, ISM_07740, OA2633_11735, HNE_1516, RSP_3391, Jann_2248, MED193_18514, Pden_4830)
- btuD (ABC transporter (iron.B12.siderophore.hemin) , ATP-binding component): 9 of 15 genomes (TM1040_2936, EE36_12313, ISM_07735, OA2633_11740, HNE_1517, RSP_3390, Jann_2247, MED193_18519, Pden_4828)
- cfrX (Predicted metal-binding protein): 8 of 15 genomes (TM1040_2208, EE36_05358, ISM_12600, SPO2861, RSP_2829, Jann_2934, MED193_19614, Pden_2530)
- cbiC (Cobalt-precorrin-8x methylmutase (EC 5.4.1.2)): 8 of 15 genomes (TM1040_2212, EE36_05378, ISM_12620, SPO2865, RSP_6217, Jann_2929, MED193_19594, Pden_2534)
- cbiL (Cobalt-precorrin-2 C20-methyltransferase (EC 2.1.1.130)): 8 of 15 genomes (TM1040_2213, EE36_05383, ISM_12625, SPO2866, RSP_2826, Jann_2928, MED193_19589, Pden_2535)
- cbiH (Cobalt-precorrin-3b C17-methyltransferase): 8 of 15 genomes (TM1040_2214, EE36_05388, ISM_12630, SPO2867, RSP_2824, Jann_2927, MED193_19584, Pden_2536)
- cobG (Cobalamin biosynthesis protein CobG): 6 of 15 genomes (TM1040_2211, EE36_05373, ISM_12615, SPO2864, Jann_2930, Pden_2533)
- cbtA (Predicted cobalt transporter CbtA): 5 of 15 genomes (TM1040_2222, SPO2876, ROS217_07999, RB2654_11388, Pden_2525)
- cbtC (Predicted cobalt transporter CbtC): 5 of 15 genomes (EE36_05423, ISM_12665, OB2597_10304, RSP_3186, MED193_19549)
- RSP_0787 (hypothetical protein): 4 of 15 genomes (TM1040_0168, SPO3547, RSP_0787, MED193_11852)
- btuB (Outer membrane vitamin B12 receptor BtuB): 4 of 15 genomes (OA2633_11725, HNE_1514, RSP_2402, Pden_4827)
- cbtB (Putative cobalt transporter, subunit CbtB): 4 of 15 genomes (SPO2875, ROS217_07994, RB2654_11383, Pden_2524)
- bluB (Cobalamin biosynthesis protein BluB @ 5,6-dimethylbenzimidazole synthase, flavin destructase family): 3 of 15 genomes (EE36_10479, RSP_3218, Pden_2527)
- cobF (Precorrin-6A synthase (EC 2.1.1.152)): 3 of 15 genomes (EE36_05428, ISM_12670, MED193_19544)
- petE (Pseudoazurin precursor): 3 of 15 genomes (ISM_07730, MED193_18524, Pden_2983)
- Pden_2526 (hypothetical protein): 3 of 15 genomes (SPO2877, ROS217_08004, Pden_2526)
- nrdH (Glutaredoxin-like protein NrdH, required for reduction of Ribonucleotide reductase class Ib): 2 of 15 genomes (TM1040_0521, Pden_4375)
- nrdI (Ribonucleotide reduction protein NrdI): 2 of 15 genomes (TM1040_0520, Pden_4376)
- nrdA (Ribonucleotide reductase of class Ib (aerobic), alpha subunit (EC 1.17.4.1)): 2 of 15 genomes (TM1040_0519, Pden_4377)
- nrdB (Ribonucleotide reductase of class Ib (aerobic), beta subunit (EC 1.17.4.1)): 2 of 15 genomes (TM1040_0518, Pden_4378)
- cbiW (hypothetical protein): 2 of 15 genomes (TM1040_2933, Jann_2250)
- ISM_13370 (hypothetical protein): 2 of 15 genomes (ISM_13370, ROS217_16870)
- cobD (L-threonine 3-O-phosphate decarboxylase (EC 4.1.1.81)): 2 of 15 genomes (HNE_1520, RSP_0789)
- hupE (HupE-UreJ family cobalt transporter): 2 of 15 genomes (SKA53_10069, OG2516_10826)
- ardX (Phenylpropionate dioxygenase and related ring-hydroxylating dioxygenases, large terminal subunit): 1 of 15 genomes (TM1040_3219)
- frdX (Flavodoxin reductases (ferredoxin-NADPH reductases) family 1): 1 of 15 genomes (TM1040_3218)
- cbiB (Adenosylcobinamide-phosphate synthase): 1 of 15 genomes (HNE_1519)
- RSP_2081 (Histone acetyltransferase HPA2 and related acetyltransferases): 1 of 15 genomes (OB2597_10314)
- pduX (hypothetical protein): 1 of 15 genomes (RSP_0788)
- cbiZ (Adenosylcobinamide amidohydrolase (EC 3.5.1.90)): 1 of 15 genomes (RSP_2406)
- cbiA (Cobyrinic acid A,C-diamide synthase): 1 of 15 genomes (RSP_3185)
- engA (hypothetical protein): 1 of 15 genomes (Jann_2932)
- nrdD (Ribonucleotide reductase of class III (anaerobic), large subunit (EC 1.17.4.2)): 1 of 15 genomes (Pden_2989)
- Pden_2988 (hypothetical protein): 1 of 15 genomes (Pden_2988)
- nrdG (Ribonucleotide reductase of class III (anaerobic), activating protein (EC 1.97.1.4)): 1 of 15 genomes (Pden_2987)
- Cseg_1811 (hypothetical protein): 1 of 15 genomes (Pden_1354)
- metE (5-methyltetrahydropteroyltriglutamate--homocysteine methyltransferase (EC 2.1.1.14)): 1 of 15 genomes (Pden_1355)
- COG3313 (COG3313: Predicted Fe-S protein): 1 of 15 genomes (Pden_1366)
